Pathway figure: The cGAS-STING pathway in radiotherapy for non-small cell lung cancer
Paper: Role of the cGAS-STING pathway in radiotherapy for non-small cell lung cancer. Chunsheng Yang, et al. Radiat Oncol. 2023;18(3):145. PMC10478265, F1
Text mining of the figure suggests these Homo sapiens genes: CGAS, IRF3, TNF

Caption: The cGAS-STING DNA sensing signaling pathway
